Diethylhexyl Phthalate
Gallus gallus, Comparative Toxicogenomics Database, MeSH D004051

Diethylhexyl Phthalate results in increased expression of mRNA:
- BAX, CASP3, CASP9, PTEN (PMID 37259793)

Diethylhexyl Phthalate results in increased expression of protein:
- BAX, CASP3, CASP9, PTEN (PMID 37259793)

Diethylhexyl Phthalate results in decreased expression of mRNA:
- AKT1, BCL2, PIK3R1 (PMID 37259793)

Diethylhexyl Phthalate results in decreased expression of protein:
- AKT1, BCL2, PIK3R1 (PMID 37259793)

Diethylhexyl Phthalate results in increased activity of protein:
- GOT1, GPT (PMID 37259793)

Diethylhexyl Phthalate results in decreased activity of protein:
- GPX1, SOD1 (PMID 37259793)

Interactions in context:
- Acetylcysteine inhibits the reaction [Diethylhexyl Phthalate results in decreased expression of AKT1 mRNA] (PMID 37259793)
- Acetylcysteine inhibits the reaction [Diethylhexyl Phthalate results in decreased expression of AKT1 protein] (PMID 37259793)
- Acetylcysteine inhibits the reaction [Diethylhexyl Phthalate results in increased expression of BAX mRNA] (PMID 37259793)
- Acetylcysteine inhibits the reaction [Diethylhexyl Phthalate results in increased expression of BAX protein] (PMID 37259793)
- Acetylcysteine inhibits the reaction [Diethylhexyl Phthalate results in decreased expression of BCL2 mRNA] (PMID 37259793)
- Acetylcysteine inhibits the reaction [Diethylhexyl Phthalate results in decreased expression of BCL2 protein] (PMID 37259793)
- Acetylcysteine inhibits the reaction [Diethylhexyl Phthalate results in increased expression of CASP3 mRNA] (PMID 37259793)
- Acetylcysteine inhibits the reaction [Diethylhexyl Phthalate results in increased expression of CASP3 protein] (PMID 37259793)
- Acetylcysteine inhibits the reaction [Diethylhexyl Phthalate results in increased expression of CASP9 mRNA] (PMID 37259793)
- Acetylcysteine inhibits the reaction [Diethylhexyl Phthalate results in increased expression of CASP9 protein] (PMID 37259793)
- Acetylcysteine inhibits the reaction [Diethylhexyl Phthalate results in decreased activity of GPX1 protein] (PMID 37259793)
- Acetylcysteine inhibits the reaction [Diethylhexyl Phthalate results in decreased expression of PIK3R1 mRNA] (PMID 37259793)
- Acetylcysteine inhibits the reaction [Diethylhexyl Phthalate results in decreased expression of PIK3R1 protein] (PMID 37259793)
- Acetylcysteine inhibits the reaction [Diethylhexyl Phthalate results in increased expression of PTEN mRNA] (PMID 37259793)
- Acetylcysteine inhibits the reaction [Diethylhexyl Phthalate results in increased expression of PTEN protein] (PMID 37259793)
- Acetylcysteine inhibits the reaction [Diethylhexyl Phthalate results in decreased activity of SOD1 protein] (PMID 37259793)

Effects on cell and tissue processes:
- Acetylcysteine inhibits the reaction [Diethylhexyl Phthalate results in increased positive regulation of apoptotic process], in Liver, Cell Line, Tumor (PMID 37259793)
- Diethylhexyl Phthalate results in increased positive regulation of apoptotic process, in Liver (PMID 37259793)
- Diethylhexyl Phthalate results in increased positive regulation of apoptotic process, in Liver, Cell Line, Tumor (PMID 37259793)
- Diethylhexyl Phthalate results in increased positive regulation of cellular response to oxidative stress, in Liver (PMID 37259793)
- Acetylcysteine inhibits the reaction [Diethylhexyl Phthalate results in increased positive regulation of lipid catabolic process], in Liver, Cell Line, Tumor (PMID 37259793)
- Diethylhexyl Phthalate results in increased positive regulation of lipid catabolic process, in Liver (PMID 37259793)
- Diethylhexyl Phthalate results in increased positive regulation of lipid catabolic process, in Liver, Cell Line, Tumor (PMID 37259793)
- Acetylcysteine inhibits the reaction [Diethylhexyl Phthalate results in increased positive regulation of reactive oxygen species biosynthetic process], in Liver, Cell Line, Tumor (PMID 37259793)
- Diethylhexyl Phthalate results in increased positive regulation of reactive oxygen species biosynthetic process, in Liver (PMID 37259793)
- Diethylhexyl Phthalate results in increased positive regulation of reactive oxygen species biosynthetic process, in Liver, Cell Line, Tumor (PMID 37259793)
